Reaction: ATP + Cob(I)yrinate a,c diamide <-> Triphosphate + Adenosyl cobyrinate a,c diamide (SABIO-RK)